TDP (cpd40102) in ModelSEED biochemistry

formula C10H13N2O12P2, charge -3; SMILES Cc1cn([C@@H]2O[C@H](COP(=O)([O-])OP(=O)([O-])[O-])[C@@H](O)[C@H]2O)c(=O)[nH]c1=O; InChIKey CYDYNVMCEGXBEM-JXOAFFINSA-K

Synonyms: 5-methyluridine 5'-diphosphate; 5-methyluridine 5'-diphosphate(3-); TDP trianion

ChEBI 61417

Formed in:
- D-glucose-6-phosphate + TDP-alpha-D-glucose <=> H+ + Trehalose 6-phosphate + TDP (rxn53589)
- H2O + TTP => Phosphate + H+ + TDP (rxn55897)